Compound: Vitamin D4
KEGG compound C18192
Also called: 22-Dihydroergocalciferol; (5Z,7E)-(3S)-9,10-Seco-5,7,10(19)-ergostatrien-3-ol

[Properties]
- Formula: C28H46O
- Exact mass: 398.3549
- Mol weight: 398.6642

[Classification]
- Lipids > ST  Sterol lipids > ST03 Secosteroids > ST0303 Vitamin D4 and derivatives

[Cross-references]
- PubChem: 96024408
- ChEBI: 33237
- LIPIDMAPS: LMST03030001
- NIKKAJI: J6.266I
